imetit
organism not stated, Comparative Toxicogenomics Database, MeSH C077430

Imetit binds to protein:
- HRH3 (PMID 22003888)

Interactions in context:
- imetit binds to and results in increased activity of HRH3 protein (PMID 16354729, 16532454, 9050021)
